# NSD1
Organism: Homo sapiens
Identifier: Q96L73
Protein name: Histone-lysine N-methyltransferase, H3 lysine-36 specific

Regulation collected from pathway and interaction resources:
Binding partners, no direction known: H4C6 [BioGRID, HINT, Lit-BM-17; PMID 21806967, 24412544, 25494638]; RARA [HPRD, SPIKE; PMID 9628876, 16713569]; ZNF496 [HINT, HPRD, Lit-BM-17; PMID 15169884, 21972110]

Intercellular roles and location: intracellular, receptor
NetPath pathways: Androgen receptor (AR)